Organism: Hyperthermus butylicus (strain DSM 5456 / JCM 9403 / PLM1-5)

Sub-pathway: agmatine from L-arginine
Step 1 of 1: Arginine decarboxylase proenzyme, gene Hbut_1182, UniProt A2BM05, EC 4.1.1.19
  L-arginine + H(+) = agmatine + CO2 [RHEA:17641]
  Cofactors: pyruvate
  Function: Specifically catalyzes the decarboxylation of L-arginine to agmatine. Has no S-adenosylmethionine decarboxylase (AdoMetDC) activity.
  Evidence for the pathway: by sequence model

Pathway: agmatine biosynthesis (amine and polyamine biosynthesis) in Hyperthermus butylicus (strain DSM 5456 / JCM 9403 / PLM1-5).
